Pathway figure: HMGA1 exacerbates tumor growth through regulating the cell cycle and accelerates migration/invasion via targeting miR-221/222 in cervical cancer
Paper: HMGA1 exacerbates tumor growth through regulating the cell cycle and accelerates migration/invasion via targeting miR-221/222 in cervical cancer. Fangfang Fu, et al. Cell Death Dis. 2018 Jun;9(6):594. PMC5964147, F7
Possible Homo sapiens genes, matched automatically to the figure's text: HMGA1, CCND1, CCNE1, MMP9, MMP2, TIMP3

Caption: First, HMGA1 accelerates the transition of G1 into S phase in cervical cancer cells by regulating cyclin D1 and cyclin E1, which further promotes tumor growth. Second, HMGA1 promotes cell migration and invasion in cervical cancer by the miR-221/222-TIMP3-MMP2/MMP9 pathway not by the miR-221/222-MMP2/MMP9 pathway, which consequently induces tumor metastasis. Lastly, HMGA1 can directly regulate the transcription of MMP2 and MMP9
